Organism: Homo sapiens

Regulation collected from pathway and interaction resources:
Signalling regulators without a cited paper, each activates [this gene product]: ARAF, BMX, MAPK8, MAPKAPK5, PTK2B, RET, TBK1, TGFBR2 [Wang]; MAP3K7 [PhosphoNetworks, Wang]
E2F4 (Transcription factor E2F4) regulates transcription of [this gene product] [HTRIdb; PMID 17531812]
FOXP3 (Forkhead box protein P3) regulates transcription of [this gene product] [HTRIdb; PMID 20554955]
Binding partners, no direction known: NFKBIA [BioGRID, HINT, HPRD, Lit-BM-17; PMID 19222990, 15247916]

Intercellular roles and location: intracellular

Target: SUMO4
Identifier: Q6EEV6
Protein name: Small ubiquitin-related modifier 4